References for The Cytotoxin-associated Gene Product (CagA) Family (TC 9.B.101)

Gangwer, K.A., C.L. Shaffer, S. Suerbaum, D.B. Lacy, T.L. Cover, and S.R. Bordenstein. (2010). Molecular evolution of the Helicobacter pylori vacuolating toxin gene vacA. J. Bacteriol. 192: 6126-6135.
Sibony, M. and N.L. Jones. (2012). Recent advances in Helicobacter pylori pathogenesis. Curr Opin Gastroenterol 28: 30-35.
Wang, G., J. Romero-Gallo, S.L. Benoit, M.B. Piazuelo, R.L. Dominguez, D.R. Morgan, R.M. Peek, Jr, and R.J. Maier. (2016). Hydrogen Metabolism in Helicobacter pylori Plays a Role in Gastric Carcinogenesis through Facilitating CagA Translocation. MBio 7:.